Caption: Model illustrating some of the molecular mechanisms that underlie root gravitropism in flowering plants. (A) An Arabidopsis thaliana root tip is positioned horizontally (gravistimulated). Auxin flow along the root tip is indicated with yellow bars whose widths represent flow intensity. In roots, auxin is transported from the shoot through the vasculature into the root tip where it is redistributed laterally to peripheral tissues and transported back to the elongation zone (EZ). The gravity vector (g) is represented by a red arrow. (B) Upon gravistimulation, amyloplasts sediment within the columella cells of the root cap, triggering a signal transduction pathway that leads to LZY protein association with the plasma membrane where it recruits RLD regulators of vesicular trafficking. RLD then directs PIN3 (and possibly PIN7) transcytosis toward the lower membrane, resulting in preferential downward transport of auxin and lateral auxin gradient formation across the cap []. (C,D) The auxin gradient generated across the cap upon gravistimulation is transported to the elongation zone where it promotes differential cell elongation between opposite sides and downward curvature. (C) Epidermal cells on the lower side of the root elongation zone (EZ) are exposed to high auxin levels, which promote PIN2 retention at the plasma membrane through a pathway that involves uncharacterized receptors. Increased auxin levels also activate CNGC14 ion channels, leading to increased cytosolic Ca2+ levels and activation of a H+/OH- antiporter. This pathway leads to an increase in apoplastic pH responsible for wall-polymer crosslinking and inhibition of cell elongation []. The plasma membrane associated auxin receptors (labeled IAA-R) involved in these processes remain poorly characterized. (D) In the upper half of the root, transporting cells are exposed to lower auxin levels, resulting in a decreased retention of PIN2 within the plasma membrane and lower auxin transport potential on this side of the root. Furthermore, decreased auxin levels lead to the activation of H+ pumps, resulting in an acidification of the apoplast. Decreased apoplastic pH leads to the activation of expansin and XTH enzymes responsible for increased elongation. The combination of decreased expansion on the lower side and increased elongation on the upper half results in downward root curvature at the distal side of the elongation zone. The molecular players are represented by symbols whose identity is revealed in the legend on the right of the figure. Yellow arrows indicate auxin transport. Dotted arrows represent signal transduction pathways. Blue arrows represent endo- and exocytosis. Question marks identify molecules or steps within pathways that are not well characterized. The various steps represented in this model are described and discussed in the text with appropriate references. Contribution of canonical nuclear SCFTIR-dependent expression regulation to the pathways described here is not represented in this figure. This figure was inspired from [,,].
Paper: Gravity Signaling in Flowering Plant Roots. Shih-Heng Su, et al. Plants (Basel). 2020 Oct;9(10):1290. PMC7601833, F1
Pathway figure: Model illustrating some of the molecular mechanisms that underlie root gravitropism in flowering plants
